TRAFD1 (TRAF-type zinc finger domain containing 1)
Signalling relations curated in SPIKE. Organism: Homo sapiens.

- Interacts with: TRAF6 (IP) [PMID 16221674]